MNXR131677: aldehyde dehydrogenase (NAD(+))

Reaction: NADH (MNXM10) + Carboxyethyl putrescine (MNXM167391) = N-(3-Propanal)-1,4-diaminobutane (MNXM168394) + NAD(+) (MNXM8) + H2O (WATER)
Not balanced or not checked.
Compounds:
- NADH (MNXM10; chebi:57945), C21H27N7O14P2, charge -2, SMILES NC(=O)C1=CN([C@@H]2O[C@H](COP(=O)([O-])OP(=O)([O-])OC[C@H]3O[C@@H](N4C=NC5=C4N=CN=C5N)[C@H](O)[C@@H]3O)[C@@H](O)[C@H]2O)C=CC1
- Carboxyethyl putrescine (MNXM167391; sabiorkM:28264)
- N-(3-Propanal)-1,4-diaminobutane (MNXM168394; sabiorkM:28265)
- NAD(+) (MNXM8; chebi:57540), C21H26N7O14P2, charge -1, SMILES NC(=O)C1=CC=C[N+]([C@@H]2O[C@H](COP(=O)([O-])OP(=O)([O-])OC[C@H]3O[C@@H](N4C=NC5=C4N=CN=C5N)[C@H](O)[C@@H]3O)[C@@H](O)[C@H]2O)=C1
- H2O (WATER; mnx:WATER), H2O, charge 0, SMILES [H]O[H]
EC numbers: 1.2.1.3 (aldehyde dehydrogenase (NAD(+)))

The same reaction in each source database:
- SABIO-RK 13012: NAD+ + H2O + N-(3-Propanal)-1,4-diaminobutane = NADH + H+ + Carboxyethyl putrescine
